TRAM2
Organism: Homo sapiens
Identifier: Q15035
Protein name: Translocating chain-associated membrane protein 2

Regulation collected from pathway and interaction resources:
AR (Androgen receptor) regulates transcription of TRAM2 [HTRIdb; PMID 20610535]

Intercellular roles and location: intracellular, transmembrane